# CALCRL
Organism: Homo sapiens
Identifier: Q16602
Protein name: Calcitonin gene-related peptide type 1 receptor

Regulation collected from pathway and interaction resources:
1. CALCA (Calcitonin) activates CALCRL [CellChatDB, CellTalkDB, EMBRACE, Fantom5, Guide2Pharma, HINT, HPMR, HPRD, IntAct, KEGG, Lit-BM-17, Ramilowski2015, SPIKE, STRING, Wang, connectomeDB2020, iTALK, scConnect; PMID 12234182, 14668209, 3001670, 8626685, 9620797, 10347248, 11693189, 23597562, 30209400, 33602864, 16293613, 17145710]
2. CALCA (Calcitonin gene-related peptide 1) activates CALCRL [CellChatDB, CellTalkDB, EMBRACE, Fantom5, Guide2Pharma, HINT, HPMR, HPRD, IntAct, KEGG, Lit-BM-17, Ramilowski2015, SPIKE, STRING, Wang, connectomeDB2020, iTALK, scConnect; PMID 12234182, 14668209, 3001670, 8626685, 9620797, 10347248, 11693189, 23597562, 30209400, 33602864, 16293613, 17145710]
3. CALCB (Calcitonin gene-related peptide 2) activates CALCRL [CellChatDB, CellTalkDB, EMBRACE, Fantom5, Guide2Pharma, HPMR, Ramilowski2015, STRING, Wang, connectomeDB2020, iTALK, scConnect; PMID 12234182, 14668209, 3001670, 8626685, 9620797, 12196113, 10347248, 11693189]
4. ADM (Pro-adrenomedullin) activates CALCRL [CellChatDB, CellTalkDB, EMBRACE, Fantom5, Guide2Pharma, HINT, HPMR, HPRD, KEGG, Ramilowski2015, Wang, connectomeDB2020, iTALK, scConnect; PMID 9620797, 10347248, 11693189, 32296767]
5. ADM2 (Protein ADM2) activates CALCRL [CellTalkDB, Fantom5, Guide2Pharma, HINT, HPMR, Ramilowski2015, Wang, connectomeDB2020, iTALK, scConnect; PMID 14615490, 21658025, 29059473, 32296767]
6. Signalling regulators without a cited paper, each acts on CALCRL: IAPP [CellChatDB]
7. Signalling regulators without a cited paper, each inhibits CALCRL: NHERF1 [Wang]
8. AR (Androgen receptor) regulates transcription of CALCRL [HTRIdb; PMID 20610535]
9. FOXP3 (Forkhead box protein P3) regulates transcription of CALCRL [HTRIdb; PMID 20554955]
10. Binding partners, no direction known: RAMP1 [BioGRID, DIP, HINT, HPRD, IntAct, SPIKE; PMID 11847213, 12234182, 12574158, 14722252, 20826335, 11387328, 11535606, 11693189, 12093471, 12419522, 12684503, 30209400, 32049005, 33602864, 9620797, 16293613, 17145710]; RAMP2 [HINT, HPRD, IntAct, Lit-BM-17; PMID 11387328, 22102369, 32296767, 10217420, 10767413, 12093471, 12419522, 9620797]; RAMP3 [HINT, HPMR, HPRD; PMID 11387328, 12093471, 12419522, 32296767]

Intercellular roles and location: cell surface, extracellular, intracellular, plasma membrane, plasma membrane transmembrane, receptor, transmembrane